4-Hydroxyphenylacetate (cpd00489) in ModelSEED biochemistry

formula C8H7O3, charge -1, mass 151.0; SMILES O=C([O-])Cc1ccc(O)cc1; InChIKey XQXPVVBIMDBYFF-UHFFFAOYSA-M

Synonyms: (4-hydroxyphenyl)acetate; (p-hydroxyphenyl)acetate; 2-(4-hydroxyphenyl)ethanoate; 4-HPA; 4-Hydroxyphenylacetic acid; 4-hydroxybenzeneacetate; 4-hydroxyphenyl acetate; 4-hydroxyphenylacetic acid

KEGG C00642; MetaCyc 4-HYDROXYPHENYLACETATE; ChEBI 48999; BiGG 4hoxpac, 4hphac

Formed in:
- O2 + 2 p-hydroxyphenylpyruvate => 2 CO2 + 2 4-Hydroxyphenylacetate (rxn00033, EC 1.2.3.13)
- H2O + NAD + 4-Hydroxyphenylacetaldehyde => NADH + 2 H+ + 4-Hydroxyphenylacetate (rxn01943, EC 1.2.1.29, 1.2.1.5)
- H2O + NADP + 4-Hydroxyphenylacetaldehyde => NADPH + 2 H+ + 4-Hydroxyphenylacetate (rxn01944, EC 1.2.1.5)
- PACT => 4-Hydroxyphenylacetate (rxn04605)
- NADPH + O2 + 4'-Hydroxyacetophenone => H2O + NADP + 4-Hydroxyphenylacetate (rxn04701, EC 1.14.13.84)
- H+ [outside] + 4-Hydroxyphenylacetate [outside] <=> H+ [inside] + 4-Hydroxyphenylacetate [inside] (rxn10559)
- HPA [outside] => 4-Hydroxyphenylacetate [inside] (rxn11328)
- 0.5 O2 + p-hydroxyphenylpyruvate => CO2 + 4-Hydroxyphenylacetate (rxn11349)
- O2 + 4'-Hydroxyacetophenone + NADH-P-OR-NOP <=> H2O + 4-Hydroxyphenylacetate + NAD-P-OR-NOP (rxn17098, EC 1.14.13.84)
- O2 + 2 H+ + p-hydroxyphenylpyruvate => H2O + CO2 + 4-Hydroxyphenylacetate (rxn17205, EC 1.2.3.13)
- 3-chloro-4-hydroxyphenylacetate + Donor-H2 <=> H+ + Cl- + 4-Hydroxyphenylacetate + Acceptor (rxn20863, EC 1.21.99.M3, 1.97.1.-)
- NADH + O2 + 4'-Hydroxyacetophenone => H2O + NAD + 4-Hydroxyphenylacetate (rxn35621, EC 1.14.13.84)
- Phenylacetic acid => 4-Hydroxyphenylacetate (rxn39772)
- 4-Hydroxyphenylacetate [inside] <=> 4-Hydroxyphenylacetate [outside] (rxn50148)
- H2O + 4-Hydroxyphenylacetyl-CoA => CoA + H+ + 4-Hydroxyphenylacetate (rxn56916)
Consumed in:
- NADH + O2 + H+ + 4-Hydroxyphenylacetate => H2O + NAD + Homogentisate (rxn01820, EC 1.14.13.18)
- NADPH + O2 + H+ + 4-Hydroxyphenylacetate => H2O + NADP + Homogentisate (rxn01822, EC 1.14.13.18)
- NADH + O2 + H+ + 4-Hydroxyphenylacetate => H2O + NAD + Homoprotocatechuate (rxn01945, EC 1.14.13.3, 1.14.14.9)
- ATP + CoA + 4-Hydroxyphenylacetate <=> PPi + AMP + 4-Hydroxyphenylacetyl-CoA (rxn01946, EC 6.2.1.-)
- H2O + 4-Hydroxyphenylacetate <=> Acetate + Quinol (rxn04702, EC 3.1.1.-, 3.1.1.2)
- H+ + 4-Hydroxyphenylacetate => CO2 + p-Cresol (rxn05061, EC 4.1.1.83)
- O2 + H+ + 4-Hydroxyphenylacetate + NADH-P-OR-NOP <=> H2O + Homogentisate + NAD-P-OR-NOP (rxn17078, EC 1.14.13.18)
- O2 + 4-Hydroxyphenylacetate + FADH2 => H2O + FAD + Homoprotocatechuate (rxn24966, EC 1.14.14.9)
- ATP + CoA + 4-Hydroxyphenylacetate => ADP + PPi + AMP + 4-Hydroxyphenylacetyl-CoA (rxn31666, EC 6.2.1.-)
- O2 + 4-Hydroxyphenylacetate + FMNH2 => H2O + FMN + Homoprotocatechuate (rxn54751)